Caption: A. Gene therapy by liver transplantation to treat Familial Amyloid Polyneuropathy (FAP). Since TTR is largely produced by the liver, liver transplantation was introduced in the 1990s as a therapy for early stage patients with FAP. Wild type (WT) TTR tetramers (depicted with green squares) produced by the donor liver are much less amyloidogenic than the mutant TTR/WT TTR heterodimers (depicted with red and green squares, respectively) produced by the patient's liver before transplant. This approach successfully slows the progression of FAP and extends life span, but requires organ availability, life-long immunosuppression, and is associated with 10% mortality due to the transplant procedure.B. Protein reduction by chemotherapy to treat Light Chain Amyloidosis (AL). The amyloidogenic protein in AL amyloidosis is an immunoglobulin light chain or a fragment thereof overproduced by a plasma cell dyscrasia. Removal of the proliferating cancerous plasma cells producing the amyloidogenic light chain by chemotherapy regimens, with or without autologous stem cell transplantation, is used for patients without major cardiac involvement that are not too sick to tolerate these aggressive regimens, which leads to apparently durable disease remission.C. Anti-inflammatory treatment dramatically lowers acute phase serum amyloid A (SAA) protein production for the treatment of Amyloid A Amyloidosis (AA amyloidosis). Systemic amyloid A amyloidosis is a long-term complication in some patients suffering from chronic infection or chronic inflammation (e.g., chronic inflammatory arthritis). The amyloidogenic protein is derived by proteolysis of SAA, an acute-phase reactant protein transcriptionally upregulated during inflammation. Persistent high concentrations of SAA fragments in plasma above a critical threshold for aggregation can trigger AA deposition. Treatment of the underlying infectious or inflammatory trigger can reverse this type of amyloidosis, if diagnosed early.D. Reduction of pathogenic Aβ levels by secretase inhibition or modulation has therapeutic potential for Alzheimer's disease (AD) and Cerebral β-Amyloid Angiopathy. The amyloid precursor protein (APP) is a transmembrane protein that is constitutively cleaved by enzymes called secretases. Endoproteolytic processing via the non-amyloidogenic pathway, i.e., α-secretase cleavage followed by γ-secretase cleavage (shown on left) generates non-amyloidogenic APP fragments. In contrast, processing by β-secretase and subsequent γ-secretase cleavage produces amyloidogenic Aβ peptides (shown in red on right). Aggregation of Aβ peptides into extracellular amyloid fibrils or plaques is a histopathological hallmark and a diagnostic criterion for Alzheimer's disease. Reduction of Aβ peptide concentration can be achieved by (1) shifting APP processing towards non-amyloidogenic endoproteolysis, or (2) inhibition of β-secretase , or (3) γ-secretase inhibition or modulation. Inhibition of γ-secretase was shown to be feasible experimentally, however, side effects are a concern due to its many substrates. Interestingly, γ-secretase cleavage generates Aβ peptides of various lengths—as a rule of thumb, the longer the peptide, the more amyloidogenic. Modulation of γ-secretase processing of APP to generate shorter, less amyloidogenic Aβ peptides is currently being investigated.E. Gene silencing by siRNA or antisense oligonucleotides for the treatment of Familial Amyloid Polyneuropathy (FAP). Recently published early-stage, small, placebo-controlled clinical trial data has identified small interfering RNAs (siRNA, also RNAi) that lower mutant and WT transthyretin (TTR) protein production in patients with FAP. Analogous clinical data on antisense oligonucleotides that degrade TTR mRNA and thus lower TTR production and secretion into the blood from the liver are promising.
Paper: Targeting Protein Aggregation for the Treatment of Degenerative Diseases. Yvonne S. Eisele, et al. Nat Rev Drug Discov. ;14(11):759-780. PMC4628595, F3
Pathway figure: Targeting Protein Aggregation for the Treatment of Degenerative Diseases
